NPFF and its receptors’ signaling pathways
An Overview on Renal and Central Regulation of Blood Pressure by Neuropeptide FF and Its Receptors. Hewang Lee, et al. Int J Mol Sci. 2024 Dec;25(24). PMC11675822, F2

Schematic diagram of NPFF and its receptors’ signaling pathways. NPFF binds to NPFFR1, NPFFR2, MasR, and other RFamide receptors. NPFFR1 and NPFFR2 are primarily coupled to inhibitory Gαi/o and inhibit adenylate cyclase activity. NPFFR2 can also couple to Gαs and stimulate adenylate cyclase activity in the mouse cerebellum, olfactory bulb, and spinal cord. NPFF weakly binds to MasR, activating an atypical Gαq-phospholipase C signaling pathway. The thick arrows show the principal mechanisms of NPFFR1 and NPFFR2 activation, while the thin arrows show ancillary mechanisms of NPFFR2 activation

Automatic matches of the figure's words to Homo sapiens gene names (unchecked): NPFF, NPFFR1, NPFFR2
